Pantr1 (MGI:MGI:1913547)
Organism: Mus musculus
Type: Gene Ontology causal activity model

Annotated activities:
- Pantr1 acts causally upstream of or within regulation of gene expression [mutant phenotype: PMID 26034286]